Target: PRADC1
Organism: Homo sapiens
Identifier: Q9BSG0
Protein name: Protease-associated domain-containing protein 1

Regulation collected from pathway and interaction resources:
- E2F4 (Transcription factor E2F4) regulates transcription of PRADC1 [HTRIdb; PMID 17531812]

Intercellular roles and location: ecm, extracellular, secreted